pseudoisoeugenol (cpd25911) in ModelSEED biochemistry

formula C10H12O2, charge 0, mass 164.0; SMILES C/C=C/c1cc(OC)ccc1O; InChIKey CNTCZYAGRDSWBW-ONEGZZNKSA-N

MetaCyc CPD-9947

Formed in:
- H2O + Anethole => 2 H+ + pseudoisoeugenol (rxn25504)
- H+ + epoxypseudoisoeugenol-2-methylbutyrate => 2-Methylbutyrate + pseudoisoeugenol (rxn25505)
- NADPH + O2 + H+ + Anethole => H2O + NADP + pseudoisoeugenol (rxn59668)